MNXR158658: Medium-Chain Acyl Coenzyme A Dehydrogenase

Reaction: (7Z)-hexadecenoyl-CoA (MNXM1101255) + FAD (MNXM1364149) = (2E,7Z)-hexadecadienoyl-CoA (MNXM1101973) + FADH2 (MNXM1105762) + 2 H(+) (MNXM1)
Mass and charge balanced.

The same reaction in each source database:
- BiGG HMR_3230 (Medium-Chain Acyl Coenzyme A Dehydrogenase): Flavin adenine dinucleotide reduced + Trans,Cis-Hexadeca-2,7-Dienoyl Coenzyme A = Flavin adenine dinucleotide oxidized + 7Z-Hexadecenoyl Coenzyme A
- VMH HMR_3230: Flavin adenine dinucleotide oxidized + 7Z-Hexadecenoyl Coenzyme A => Flavin adenine dinucleotide reduced + Trans,Cis-Hexadeca-2,7-Dienoyl Coenzyme A
